ICAM1: pathway-derived functional interactions
Reactome functional interaction network. Organism: Homo sapiens.

ICAM1 is acted on by [activation] MST1, MST1R.
ICAM1 is acted on by [expression control] CEBPA, CEBPB, CREB1, CREM, JUN, NFKB1, REL, RELA, SPI1, STAT1, TFAP2A.
ICAM1 is functionally linked, without direction, to [same complex, shared input] ITGAL, ITGAM, ITGAX, ITGB2.